# DNA import protein CedA1
KEGG ortholog K25505
Symbol: cedA1

## Functional classification
KEGG Orthology (KO) > Brite Hierarchies > Protein families: signaling and cellular processes > Transporters
Transporters > Other transporters > Others

## Cross-references
TC: 9.A.53.1

## References
van Wolferen M et al. The archaeal Ced system imports DNA. Proc Natl Acad Sci U S A 113:2496-501 (2016) doi:10.1073/pnas.1513740113
